Organism: Homo sapiens
Category: Drug Action

Compounds and other labels in the diagram:
Nitrendipine

Pathway: Nitrendipine Drug Metabolism Action Pathway (PW145147)